ADP-L-glycero-beta-D-manno-heptose biosynthesis in Brachyspira hyodysenteriae (strain ATCC 49526 / WA1)

Class: Nucleotide-sugar biosynthesis

Sub-pathway: ADP-L-glycero-beta-D-manno-heptose from D-glycero-beta-D-manno-heptose 7-phosphate
Step 4 of 4: ADP-L-glycero-D-manno-heptose-6-epimerase, gene hldD (BHWA1_00678), UniProt C0QZ84, EC 5.1.3.20
  ADP-D-glycero-beta-D-manno-heptose = ADP-L-glycero-beta-D-manno-heptose [RHEA:17577]
  Cofactors: NADP(+)
  Function: Catalyzes the interconversion between ADP-D-glycero-beta-D-manno-heptose and ADP-L-glycero-beta-D-manno-heptose via an epimerization at carbon 6 of the heptose.
  Evidence for the pathway: by sequence model
